a holo-[aureothin polyketide synthase] (cpd48623) in ModelSEED biochemistry

formula C14H26N3O8PR2S, charge 0; SMILES *[NH2+][C@@H](COP(=O)([O-])OCC(C)(C)[C@@H](O)C(=O)NCCC(=O)NCCS)C(*)=O

MetaCyc Aureothin-PKS

Formed in:
- (8E,10E)-2,4,8,10-tetramethyl-11-(4-nitrophenyl)-3,5-dioxoundeca-8,10-dienoyl-[aureothin polyketide synthase] <=> demethylluteothin + a holo-[aureothin polyketide synthase] (rxn57380)
Consumed in:
- 4 NADPH + 9 H+ + Malonyl-CoA + 4-nitrobenzoyl-CoA + a holo-[aureothin polyketide synthase] <=> 3 H2O + 4 NADP + 6 CoA + 5 CO2 + (8E,10E)-2,4,8,10-tetramethyl-11-(4-nitrophenyl)-3,5-dioxoundeca-8,10-dienoyl-[aureothin polyketide synthase] (rxn60560)